# SCAMP3
Organism: Homo sapiens
Identifier: O14828
Protein name: Secretory carrier-associated membrane protein 3

Regulation collected from pathway and interaction resources:
1. EGFR (Epidermal growth factor receptor) activates SCAMP3 [HPRD, HPRD-phos, MPPI, PhosphoPoint, PhosphoSite, SIGNOR, Wang, iPTMnet; PMID 15144186, 9658162]
2. hsa-miR-27a targets the mRNA of SCAMP3 [miRTarBase; PMID 31554889]
3. Phosphorylation at Tyr41 by EGFR [HPRD, KEA, PhosphoSite, SIGNOR; PMID 15144186, 9658162]
4. Binding partners, no direction known: NEDD4 [HINT, HPRD, Lit-BM-17; PMID 19158374, 35044719]; TSG101 [HPRD, LMPID; PMID 19158374]; YAP1 [HINT, HPRD; PMID 19158374, 35044719]

Intercellular roles and location: intracellular, transmembrane
NetPath pathways: Epidermal growth factor receptor (EGFR); Fibroblast growth factor-1 (FGF1)